SCT1 (SGD:S000000107)
Organism: Saccharomyces cerevisiae S288C
Type: Gene Ontology causal activity model

Annotated activities:
- SCT1 has glycerol-3-phosphate O-acyltransferase activity [PMID 11544256]
- SCT1 has glycerone-phosphate O-acyltransferase activity [PMID 11544256]
- SCT1 acts in phospholipid biosynthetic process [PMID 11544256]
Other statements:
- SCT1 (located in endoplasmic reticulum) [PMID 26928762]